ING3: innate immunity interactions
Curated in InnateDB. Organism: Homo sapiens.

- ING3 physically interacts with ACTL6A (physical interaction). anti tag coimmunoprecipitation, embryonic kidney cell line, PMID 14966270
- ING3 physically interacts with DMAP1 (physical interaction). anti tag coimmunoprecipitation, embryonic kidney cell line, PMID 14966270
- ING3 physically interacts with EPC1 (physical interaction). anti tag coimmunoprecipitation, embryonic kidney cell line, PMID 14966270
- ING3 physically interacts with KAT5 (physical interaction). tandem affinity purification, epithelial cell, cervical cancer cell line, PMID 14966270; anti tag coimmunoprecipitation, embryonic kidney cell line, PMID 14966270
- ING3 physically interacts with RUVBL1 (physical interaction). anti tag coimmunoprecipitation, embryonic kidney cell line, PMID 14966270
- MORF4L1 physically interacts with ING3 (physical interaction). anti tag coimmunoprecipitation, embryonic kidney cell line, PMID 14966270
- TRRAP physically interacts with ING3 (physical interaction). anti tag coimmunoprecipitation, embryonic kidney cell line, PMID 14966270